Glucose metabolism in normal and malignant cells and cells with monocarboxylate transporter (MCT) inhibition
Exploring monocarboxylate transporter inhibition for cancer treatment. Tomas Koltai, et al. Explor Target Antitumor Ther. 2024;5(1). PMC10918235, F1

Glucose metabolism in normal and malignant cells and cells with monocarboxylate transporter (MCT) inhibition. Upper left panel: glucose metabolism of normal cells. All the pyruvate is metabolized through the Krebs cycle. Lower left panel: pyruvate is mainly catabolized to lactate, although a smaller proportion still follows the Krebs cycle pathway. Lactate is exported to the extracellular space by MCTs. Right panel: when MCTs are inhibited lactate cannot leave the cell and accumulates in the cytoplasm. In this situation, to avoid excessive and toxic lactate accumulation, the cell needs to revert to oxidative metabolism (not shown in the diagram). Normal cells can also adopt an anaerobic metabolism under hypoxic conditions. However normal cells return to oxidative metabolism as soon as hypoxia disappears (Pasteur effect), while cancer cells continue with mainly glycolytic metabolism (Warburg effect or aerobic glycolysis)
